EC 4.2.3.207: neoverrucosan-5beta-ol synthase

Reaction catalysed:
- (2E,6E,10E)-geranylgeranyl diphosphate + H2O = neoverrucosan-5beta-ol + diphosphate
Comments:
- Requires Mg(2+).
- Characterized from the marine bacterium Saprospira grandis.
Class: Lyases (EC 4.-.-.-) > Carbon-oxygen lyases (EC 4.2.-.-) > Acting on phosphates (EC 4.2.3.-)
Rhea reactions: (2E,6E,10E)-geranylgeranyl diphosphate + H2O = neoverrucosan-5beta-ol + diphosphate (RHEA:75151)
Cofactors recorded on its proteins: Mg(2+) (1)
Pathways recorded on its proteins:
- Secondary metabolite biosynthesis; terpenoid biosynthesis (1)

Swiss-Prot proteins (1 in 1 organisms):
- Saprospira grandis (strain Lewin): sapTC1 (H6KZW8)
